Gene set: TRANS-ZEATIN_BIOSYNTHESIS
Species: Arabidopsis thaliana
Database: PlantGSEA
Description: trans-zeatin biosynthesis
Collection: other

Genes (9):
- CYP735A1 (cytochrome P450, family 735, subfamily A, polypeptide 1)
- CYP735A2 (cytochrome P450, family 735, subfamily A, polypeptide 2)
- IPT1 (isopentenyltransferase 1)
- IPT3 (isopentenyltransferase 3)
- IPT4 (isopentenyltransferase 4)
- IPT5 (isopentenyltransferase 5)
- IPT6 (isopentenyltransferase 6)
- IPT7 (isopentenyltransferase 7)
- IPT8 (ATP/ADP isopentenyltransferase)
